4-OH-2',3,3',4',5'-pentachlorobiphenyl
Rattus norvegicus, Comparative Toxicogenomics Database, MeSH C501474

4-OH-2',3,3',4',5'-pentachlorobiphenyl results in increased expression of protein:
- Drd2 (PMID 22996836)
- Jun (PMID 16300829)

4-OH-2',3,3',4',5'-pentachlorobiphenyl results in increased expression of mRNA:
- Drd2 (PMID 22996836)

4-OH-2',3,3',4',5'-pentachlorobiphenyl results in decreased activity of protein:
- P4hb (PMID 19374345)

Interactions in context:
- Nimodipine inhibits the reaction [4-OH-2',3,3',4',5'-pentachlorobiphenyl results in increased expression of JUN protein] (PMID 16300829)
- Tetrodotoxin inhibits the reaction [4-OH-2',3,3',4',5'-pentachlorobiphenyl results in increased expression of JUN protein] (PMID 16300829)
- 4-OH-2',3,3',4',5'-pentachlorobiphenyl inhibits the reaction [Triiodothyronine binds to P4HB protein] (PMID 19374345)
- UGT1A1 protein results in increased glucuronidation of 4-OH-2',3,3',4',5'-pentachlorobiphenyl (PMID 16006569)
